MNXR117116: reaction in the MetaNetX namespace

Reaction: 4-chloro-3-hydroxybutyryl-CoA + CO2 + 2 a reduced ferredoxin [iron-sulfur] cluster + H(+) = 2 an oxidized ferredoxin [iron-sulfur] cluster + CoA + 5-chloro-4-hydroxy-2-oxopentanoate
Mass and charge balanced.
Compounds:
- 4-chloro-3-hydroxybutyryl-CoA (MNXM10181; metacycM:CPD-12679), C25H37ClN7O18P3S, charge -4, SMILES CC(C)(COP(=O)([O-])OP(=O)([O-])OC[C@H]1O[C@@H](N2C=NC3=C2N=CN=C3N)[C@H](O)[C@@H]1OP(=O)([O-])[O-])[C@@H](O)C(=O)NCCC(=O)NCCSC(=O)C[C@H](O)CCl
- CO2 (MNXM13; chebi:16526), CO2, charge 0, SMILES O=C=O
- a reduced ferredoxin [iron-sulfur] cluster (MNXM169; metacycM:Reduced-ferredoxins), Fe2S2*8, charge 1, SMILES [*][*][Fe+2]1([*][*])[S-2][Fe+3]([*][*])([*][*])[S-2]1
- H(+) (MNXM1; mnx:PROTON), H, charge 1, SMILES [H+]
- an oxidized ferredoxin [iron-sulfur] cluster (MNXM178; metacycM:Oxidized-ferredoxins), Fe2S2*8, charge 2, SMILES [*][*][Fe+3]1([*][*])[S-2][Fe+3]([*][*])([*][*])[S-2]1
- CoA (MNXM727276; chebi:57287), C21H32N7O16P3S, charge -4, SMILES CC(C)(COP(=O)([O-])OP(=O)([O-])OC[C@H]1O[C@@H](N2C=NC3=C2N=CN=C3N)[C@H](O)[C@@H]1OP(=O)([O-])[O-])[C@@H](O)C(=O)NCCC(=O)NCCS
- 5-chloro-4-hydroxy-2-oxopentanoate (MNXM740520; metacycM:CPD-11020), C5H6ClO4, charge -1, SMILES O=C([O-])C(=O)C[C@H](O)CCl
EC numbers: 4.1.1

The same reaction in each source database:
- MetaCyc RXN-11718: 5-chloro-4-hydroxy-2-oxopentanoate + coenzyme A + 2 an oxidized ferredoxin [iron-sulfur] cluster => 4-chloro-3-hydroxybutyryl-CoA + CO2 + 2 a reduced ferredoxin [iron-sulfur] cluster + H+
